Organism: Oceanobacillus iheyensis (strain DSM 14371 / CIP 107618 / JCM 11309 / KCTC 3954 / HTE831)

Member: Acyl carrier protein, gene acpP (OB1525), UniProt Q8ER06
  Location: Cytoplasm
  Function: Carrier of the growing fatty acid chain in fatty acid biosynthesis.
  Evidence for the pathway: by sequence model
Member: Beta-ketoacyl-[acyl-carrier-protein] synthase III, gene fabH (OB1204), UniProt Q8ERU6, EC 2.3.1.180
  malonyl-[ACP] + acetyl-CoA + H(+) = 3-oxobutanoyl-[ACP] + CO2 + CoA [RHEA:12080]
  Location: Cytoplasm
  Function: Catalyzes the condensation reaction of fatty acid synthesis by the addition to an acyl acceptor of two carbons from malonyl-ACP. Catalyzes the first condensation reaction which initiates fatty acid synthesis and may therefore play a role in governing the total rate of fatty acid production. Possesses both acetoacetyl-ACP synthase and acetyl transacylase activities. Its substrate specificity determines the biosynthesis of branched-chain and/or straight-chain of fatty acids.
  Evidence for the pathway: by sequence model

Pathway: fatty acid biosynthesis (lipid metabolism) in Oceanobacillus iheyensis (strain DSM 14371 / CIP 107618 / JCM 11309 / KCTC 3954 / HTE831).
